Petasitenine
KEGG compound C10359

[Properties]
- Formula: C19H27NO7
- Exact mass: 381.1788
- Mol weight: 381.42

[Classification]
- Phytochemical compounds > Alkaloids > Alkaloids derived from ornithine > Pyrrolizidine alkaloids

[Cross-references]
- CAS: 60102-37-6
- PubChem: 12545
- ChEBI: 8031
- KNApSAcK: C00002105
- J-GLOBAL: J161.396K
